HINT1 (Homo sapiens): relations recorded in Comparative Toxicogenomics Database
Gene-to-gene relations here were derived automatically, often by joining two papers through a shared chemical. They need not mean that one gene acts on the other.

HINT1 has its expression controlled by FGF2 [PMID 37664457].
HINT1 has its state changed by AQP7 [PMID 11972053, 32406909]; AQP9 [PMID 11972053, 19341753, 32406909]; AS3MT [PMID 28537708, 32406909]; CTSL [PMID 23968587, 32406909]; GSTO1 [PMID 16930657, 32406909]; OGA; PNP [PMID 12928150, 19248796, 32406909]; SLCO1B1 [PMID 16479312, 32406909].
HINT1 is affected by (-)-demecolcine [PMID 23649840]; 4-hydroxynon-2-enal [PMID 12419474]; 5-fluorouracil [PMID 15585135, 16803524]; CGP 52608 [PMID 28238834]; Nicotine [PMID 20514075]; Vincristine [PMID 23649840]; acrylamide [PMID 32763439]; all-trans-retinoic acid [PMID 33167477]; arsenite(3-) [PMID 32406909]; atrazine [PMID 18585445]; benzo[a]pyrene [PMID 21714911, 27901495]; bisphenol A [PMID 30903817, 37567409]; cadmium atom [PMID 33040242]; chloropicrin [PMID 26352163]; diethylstilbestrol [PMID 15766595]; disodium selenite [PMID 18175754]; doxorubicin [PMID 22016648, 29803840]; enzyme inhibitor [PMID 23301498]; hydralazine [PMID 17183730]; hydrogen peroxide [PMID 12419474, 18951874]; ivermectin [PMID 32959892]; paracetamol [PMID 21420995]; perfluorooctanoic acid [PMID 26879310]; sodium arsenite [PMID 19294697]; sulindac sulfone [PMID 18593937].
HINT1 is affected by tanespimycin [PMID 31370342]; theophylline [PMID 18951874]; tris(2-butoxyethyl) phosphate [PMID 29024780]; valproic acid [PMID 17183730].
HINT1 is in a complex with G3BP1; RORA.